okanin
Homo sapiens, Comparative Toxicogenomics Database, MeSH C550307

Okanin results in decreased activity of protein:
- CYP1A2, CYP2C19, CYP2C9 (PMID 29753067)
